Relations between molecules in a Homo sapiens pathway from NCI Pathway Interaction Database.
Pathway Commons derived these pairs by rule from the database's reactions. Any PMIDs belong to those reactions, and may not test the pair.

IFNG changes the state of STAT1 [PMID 1281555, 7514165, 7537214, 7657660, 7690989, 8156998 and 14 more].
Each of IL12B, IL12RB1 changes the state of PIK3CA [PMID 7499365, 7675087, 8916957, 9065461, 9414268, 11160325 and 2 more]; STAT3 [PMID 7722452, 8782827, 9038232, 10201984, 11114383, 12023369 and 5 more]; STAT4 [PMID 7638186, 7722452, 9890938, 11114383, 11894097, 12023369 and 5 more].
Each of IL23A, IL23R changes the state of PIK3CA [PMID 7499365, 7675087, 8916957, 9065461, 9414268, 11160325 and 2 more]; STAT3 [PMID 8782827, 10201984, 11114383, 12023369, 14657353, 15522880 and 3 more]; STAT4 [PMID 7638186, 7722452, 9890938, 11114383, 11894097, 12023369 and 4 more].
JAK2 changes the state of PIK3CA [PMID 1375946, 1381348, 1718989, 7499247, 7499365, 7508938 and 58 more]; PIK3R1 [PMID 1375946, 1381348, 1718989, 7499247, 7499365, 7508938 and 59 more]; STAT1 [PMID 1281555, 7510216, 7512451, 7514165, 7521688, 7537214 and 187 more]; STAT3 [PMID 7510216, 7512451, 7521688, 7574495, 7722452, 8140422 and 466 more]; STAT4 [PMID 7638186, 7722452, 9153303, 9890938, 10415122, 11114383 and 16 more]; STAT5A [PMID 7521688, 7537213, 7608147, 7720707, 7744007, 8197455 and 182 more].
TYK2 changes the state of PIK3CA [PMID 7499365, 7675087, 8916957, 9065461, 9414268, 11160325 and 2 more]; STAT1 [PMID 7510216, 7512451, 7521688, 8140422, 8197134, 8232552 and 170 more]; STAT3 [PMID 7510216, 7512451, 7521688, 7722452, 8140422, 8626374 and 50 more]; STAT4 [PMID 7638186, 7722452, 9153303, 9890938, 10415122, 11114383 and 14 more]; STAT5A [PMID 7521688, 8977235, 9153303, 9226159, 9454765, 9864153 and 8 more].
IFNG controls phosphorylation of STAT1 [PMID 1281555, 7514165, 7537214, 7690989, 8156998, 8164674 and 9 more]; STAT5A [PMID 9454765, 12023369, 14657353, 18653779].
Each of IL12B, IL12RB1 controls phosphorylation of NFKB1, NFKBIA, RELA [PMID 7739562, 7878466, 9150141, 9660950, 10521409, 15218148 and 1 more]; PIK3R1 [PMID 7499365, 7675087, 8916957, 9065461, 9414268, 11160325 and 2 more]; STAT1 [PMID 9454765, 10201984, 12023369, 12734330, 14657353]; STAT3 [PMID 7722452, 8782827, 9038232, 10201984, 11114383, 12023369 and 3 more]; STAT4 [PMID 7638186, 7722452, 9890938, 11114383, 11894097, 12023369 and 3 more]; STAT5A [PMID 9454765, 12023369, 14657353, 18653779].
Each of IL23A, IL23R controls phosphorylation of NFKB1, NFKBIA, RELA [PMID 7739562, 7878466, 9150141, 9660950, 10521409, 15218148 and 1 more]; PIK3R1 [PMID 7499365, 7675087, 8916957, 9065461, 9414268, 11160325 and 2 more]; STAT1 [PMID 9454765, 12023369, 12734330, 14657353]; STAT3 [PMID 8782827, 10201984, 11114383, 12023369, 14657353, 15522880 and 1 more]; STAT4 [PMID 7638186, 7722452, 9890938, 11114383, 11894097, 12023369 and 2 more]; STAT5A [PMID 9454765, 12023369, 14657353, 18653779].
JAK2 controls phosphorylation of NFKB1, NFKBIA, RELA [PMID 7739562, 7878466, 9150141, 9660950, 10521409, 15218148 and 1 more]; PIK3R1 [PMID 7499365, 7675087, 8916957, 9065461, 9414268, 11160325 and 3 more]; STAT1 [PMID 1281555, 7514165, 7537214, 7690989, 8156998, 8164674 and 158 more]; STAT3 [PMID 7722452, 8626374, 8631962, 8782827, 9038232, 9153303 and 435 more]; STAT4 [PMID 7638186, 7722452, 9153303, 9890938, 10415122, 11114383 and 10 more]; STAT5A [PMID 7537213, 7720707, 8671609, 8977232, 9153303, 9389692 and 147 more].
Each of PIK3CA, PIK3R1 controls phosphorylation of STAT3 [PMID 8782827, 10201984, 12023369, 12681450, 14657353, 15522880 and 1 more].
TYK2 controls phosphorylation of NFKB1, NFKBIA, RELA [PMID 7739562, 7878466, 9150141, 9660950, 10521409, 15218148 and 1 more]; PIK3R1 [PMID 7499365, 7675087, 8916957, 9065461, 9414268, 11160325 and 2 more]; STAT1 [PMID 7510216, 8197134, 9153303, 9454765, 9724754, 10201984 and 147 more]; STAT3 [PMID 7722452, 8782827, 9038232, 9153303, 10201984, 10433356 and 22 more]; STAT4 [PMID 7638186, 7722452, 9153303, 9890938, 10415122, 11114383 and 10 more]; STAT5A [PMID 9153303, 9454765, 12023369, 12039028, 14657353, 18653779].
Each of IL12B, IL12RB1, IL23A, IL23R controls transport of STAT4 [PMID 7638186, 7722452, 9890938, 11114383, 11894097, 12023369 and 2 more].
Each of JAK2, TYK2 controls transport of STAT4 [PMID 7638186, 7722452, 9153303, 9890938, 11114383, 11894097 and 3 more].
IFNG controls expression of IL23R [PMID 15657292, 16200070].
IL12B controls expression of ALOX12B, CD3E, CD4, CXCL9, MPO [PMID 16670770]; CCL2 [PMID 16670770, 16919486, 17030949]; CXCL1 [PMID 17030949]; IFNG [PMID 11057672, 11114383, 11672539, 11752121, 12023369, 12121660 and 1 more]; IL19, IL24 [PMID 17074928]; IL1B [PMID 12610626]; IL23R [PMID 15657292, 16200070]; IL6, ITGA3 [PMID 15657292]; NOS2 [PMID 11207258, 16670770]; TNF [PMID 12610626, 15657292].
Each of IL12RB1, JAK2, TYK2 controls expression of ALOX12B, CD3E, CD4, CXCL9, MPO [PMID 16670770]; CCL2 [PMID 16670770, 16919486, 17030949]; CXCL1 [PMID 17030949]; IFNG [PMID 11057672, 11114383, 11672539, 12023369, 12121660, 15356135]; IL19, IL24 [PMID 17074928]; IL1B [PMID 12610626]; IL23R [PMID 15657292, 16200070]; IL6, ITGA3 [PMID 15657292]; NOS2 [PMID 11207258, 16670770]; TNF [PMID 12610626, 15657292].
IL18 controls expression of IFNG [PMID 12023369, 17399992].
Each of IL18R1, IL18RAP controls expression of IFNG [PMID 12023369].
IL1B controls expression of IL23A [PMID 15583831, 16622035].
IL23A controls expression of ALOX12B, CD3E, CD4, CXCL9, MPO, NOS2 [PMID 16670770]; CCL2 [PMID 16670770, 16919486, 17030949]; CXCL1 [PMID 17030949]; IFNG [PMID 11114383, 12023369]; IL19, IL24 [PMID 17074928]; IL1B [PMID 12610626]; IL23R [PMID 15657292, 16200070]; IL6, ITGA3 [PMID 15657292]; TNF [PMID 12610626, 15657292].
IL23R controls expression of ALOX12B, CD3E, CD4, CXCL9, MPO, NOS2 [PMID 16670770]; CCL2 [PMID 16670770, 16919486, 17030949]; CXCL1 [PMID 17030949]; IFNG [PMID 11114383, 12023369]; IL19, IL24 [PMID 17074928]; IL1B [PMID 12610626]; IL6, ITGA3 [PMID 15657292]; TNF [PMID 12610626, 15657292].
Each of NFKB1, NFKBIA, RELA controls expression of IL17A [PMID 12417590, 15657292, 16200068, 16200070, 16622035]; IL23A [PMID 15583831, 16622035].
STAT3 controls expression of IL17A [PMID 8621622, 8668165, 11104795, 11278729, 11960372, 12417590 and 21 more]; IL17F [PMID 8621622, 8668165, 11104795, 11278729, 11960372, 12417590 and 18 more].
TNF controls expression of IL23A [PMID 15583831].
Found in complexes with one another: IL12B, IL12RB1, IL23A, IL23R, JAK2, SOCS3, TYK2 [PMID 1554639, 1674604, 7527811, 7638186, 7722452, 9498755 and 15 more].
Found in complexes with one another: IL18, IL18R1, IL18RAP [PMID 15561601].
Found in complexes with one another: NFKB1, NFKBIA, RELA [PMID 9135156, 9556555, 9738011, 9751059, 11973130, 12620219 and 6 more].
Found in complexes with one another: PIK3CA, PIK3R1 [PMID 10372961, 10508235, 11114738, 13678960, 14681455, 15689573 and 7 more].
Found in complexes with one another: STAT3, STAT4 [PMID 12039028, 14681455, 18238793, 24058793].

Genes (36): ALOX12B, CCL2, CD3E, CD4, CXCL1, CXCL9, IFNG, IL12B, IL12RB1, IL17A, IL17F, IL18, IL18R1, IL18RAP, IL19, IL1B, IL23A, IL23R, IL24, IL6, ITGA3, JAK2, MPO, NFKB1, NFKBIA, NOS2, PIK3CA, PIK3R1, RELA, SOCS3, STAT1, STAT3, STAT4, STAT5A, TNF, TYK2

Pathway: IL23-mediated signaling events